Organism: Klebsiella variicola (strain 342) (Klebsiella pneumoniae)

Sub-pathway: UMP from uracil
Step 1 of 1: Uracil phosphoribosyltransferase, gene upp (KPK_1314), UniProt B5XNQ4, EC 2.4.2.9
  UMP + diphosphate = 5-phospho-alpha-D-ribose 1-diphosphate + uracil [RHEA:13017]
  Cofactors: Mg(2+)
  Regulation: Allosterically activated by GTP.
  Function: Catalyzes the conversion of uracil and 5-phospho-alpha-D-ribose 1-diphosphate (PRPP) to UMP and diphosphate.
  Evidence for the pathway: by sequence model

Sub-pathway: UMP from uridine
Step 1 of 1: Uridine kinase, gene udk (KPK_1647), UniProt B5XPC8, EC 2.7.1.48
  uridine + ATP = UMP + ADP + H(+) [RHEA:16825]
  cytidine + ATP = CMP + ADP + H(+) [RHEA:24674]
  Location: Cytoplasm
  Evidence for the pathway: by sequence model

Pathway: UMP biosynthesis via salvage pathway (pyrimidine metabolism) in Klebsiella variicola (strain 342) (Klebsiella pneumoniae).
